One subsystem of iBWG_1329, a genome-scale metabolic model of Escherichia coli BW2952: 1 reaction and 1 gene.

1. Deoxyadenylate kinase, EC 2.7.4.11, 2.7.4.13, 2.7.4.3
   ATP + DAMP <-> ADP + DADP  (cytosol)
   Genes: BWG_RS01980

Subsystem: purine metabolism